MNXR99741: Fucosyltransferase 3 (galactoside 3(4)-L-fucosyltransferase, Lewis blood group included) 1

Reaction: GDP + (Gal)3 (Glc)1 (GlcNAc)1 (LFuc)2 (Cer)1 = GDP-L-fucose + Type IB glycolipid
Not balanced or not checked.
Compounds:
- GDP (MNXM1103285; chebi:58189), C10H12N5O11P2, charge -3, SMILES NC1=NC2=C(N=CN2[C@@H]2O[C@H](COP(=O)([O-])OP(=O)([O-])[O-])[C@@H](O)[C@H]2O)C(=O)N1
- (Gal)3 (Glc)1 (GlcNAc)1 (LFuc)2 (Cer)1 (MNXM7939; biggM:fucgalfucgalacglcgalgluside_hs), C63H109N2O36*, charge 0, SMILES [*]C(=O)N[C@@H](CO[C@@H]1O[C@H](CO)[C@@H](O[C@@H]2O[C@H](CO)[C@H](O)[C@H](O[C@@H]3O[C@H](CO)[C@@H](O[C@@H]4O[C@@H](C)[C@@H](O)[C@@H](O)[C@@H]4O)[C@H](O[C@@H]4O[C@H](CO)[C@H](O)[C@H](O[C@H]5O[C@H](CO)[C@H](O)[C@H](O)[C@H]5O)[C@H]4O[C@@H]4O[C@@H](C)[C@@H](O)[C@@H](O)[C@@H]4O)[C@H]3NC(C)=O)[C@H]2O)[C@H](O)[C@H]1O)[C@H](O)/C=C/CCCCCCCCCCCCC
- GDP-L-fucose (MNXM1364175; chebi:17009), C16H25N5O15P2, charge 0, SMILES C[C@@H]1OC(OP(=O)(O)OP(=O)(O)OC[C@H]2O[C@@H](N3C=NC4=C3N=C(N)NC4=O)[C@H](O)[C@@H]2O)[C@@H](O)[C@H](O)[C@@H]1O
- Type IB glycolipid (MNXM163600; biggM:galfucgalacglcgalgluside_hs), C57H99N2O32*, charge 0, SMILES [*]C(=O)N[C@@H](CO[C@@H]1O[C@H](CO)[C@@H](O[C@@H]2O[C@H](CO)[C@H](O)[C@H](O[C@@H]3O[C@H](CO)[C@@H](O)[C@H](O[C@@H]4O[C@H](CO)[C@H](O)[C@H](O[C@H]5O[C@H](CO)[C@H](O)[C@H](O)[C@H]5O)[C@H]4O[C@@H]4O[C@@H](C)[C@@H](O)[C@@H](O)[C@@H]4O)[C@H]3NC(C)=O)[C@H]2O)[C@H](O)[C@H]1O)[C@H](O)/C=C/CCCCCCCCCCCCC

The same reaction in each source database:
- BiGG FUT35g (Fucosyltransferase 3 (galactoside 3(4)-L-fucosyltransferase, Lewis blood group included) 1): GDP C10H12N5O11P2 + H+ + (Gal)3 (Glc)1 (GlcNAc)1 (LFuc)2 (Cer)1 = GDP-L-fucose + Type IB glycolipid
- BiGG HMR_0873 (3-Galactosyl-N-Acetylglucosaminide 4-Alpha-L-Fucosyltransferase): GDP-L-fucose + Type IB glycolipid = GDP C10H12N5O11P2 + H+ + (Gal)3 (Glc)1 (GlcNAc)1 (LFuc)2 (Cer)1
